# MntR regulon

Organism: Corynebacterium jeikeium K411
Source: RegPrecise 3
Regulator type: Transcription factor
Regulation mode: repressor
Size: 6 genes in 3 operons
Method: comparative genomics reconstruction; positions are relative to the first gene's start codon

Regulated operons:
Operon nrdI2-nrdF2
  Sites: AAGTTCAATACATTGTTGTT at -123 (score 5.2); AAGTTCGGGTCATTGAACTT at -100 (score 4.8)
  nrdI2 (jk0226): Ribonucleotide reduction protein NrdI
  nrdF2 (jk0225): Ribonucleoside-diphosphate reductase, beta subunit
Operon mntR
  Site: ATGTTCAATGTATTGAACAA at -86 (score 6.2)
  mntR (jk1485): Mn-dependent transcriptional regulator MntR, DtxR family
Operon mtsA-mtsB-mtsC
  Sites: TTGTTCAATACATTGAACAT at -57 (score 6.4); AGGTTTATTACCTTGAAAAT at -18 (score 4.6)
  mtsA (jk1486): Manganese ABC transporter, substrate-binding protein
  mtsB (jk1487): Manganese ABC transporter, ATP-binding protein
  mtsC (jk1488): Manganese ABC transporter, permease protein

Biological process: Manganese homeostasis
Effector: Manganese ion, (Mn2+)
Regulator family: DtxR
Regulator locus tag: jk1485
Regulog: MntR - Corynebacteriaceae
